A drug

[Properties]
* Formula: C18H23NO3. HCl
* Exact mass: 337.1445
* Mol weight: 337.8411

[Efficacy]
* Growth stimulant [veterinary]

[Targets]
* beta2-adrenergic receptor agonist

[Pathways of the targets]
* Calcium signaling pathway (hsa04020)
* Neuroactive ligand-receptor interaction (hsa04080)
* Endocytosis (hsa04144)
* Salivary secretion (hsa04970)

This drug is Ractopamine hydrochloride (USAN).
KEGG drug D05691

[Classification]
* Target-based classification of drugs > G Protein-coupled receptors > Rhodopsin family > Adrenaline > beta2-adrenergic receptor > Ractopamine

[Cross-references]
* CAS:
* 90274-24-1
* PubChem:
* LigandBox:
